Adenosylcobalamin biosynthesis in Methanosphaerula palustris (strain ATCC BAA-1556 / DSM 19958 / E1-9c)

Class: Cofactor biosynthesis

Member: Putative cobalt transport protein CbiM 1, gene cbiM1 (Mpal_1702), UniProt B8GJG9
  Location: Cell membrane; Multi-pass membrane protein
  Function: Part of the energy-coupling factor (ECF) transporter complex CbiMNOQ involved in cobalt import.
  Evidence for the pathway: by sequence model
Member: Putative cobalt transport protein CbiM 2, gene cbiM2 (Mpal_2333), UniProt B8GEB7
  Location: Cell membrane; Multi-pass membrane protein
  Function: Part of the energy-coupling factor (ECF) transporter complex CbiMNOQ involved in cobalt import.
  Evidence for the pathway: by sequence model
Member: Probable cobyric acid synthase, gene cobQ (Mpal_1991), UniProt B8GDE3
  Function: Catalyzes amidations at positions B, D, E, and G on adenosylcobyrinic A,C-diamide. NH(2) groups are provided by glutamine, and one molecule of ATP is hydrogenolyzed for each amidation.
  Evidence for the pathway: by sequence model
